New Function of Type I IFN: Induction of Autophagy
New Function of Type I IFN: Induction of Autophagy. Hana Schmeisser, et al. J Interferon Cytokine Res. 2014 Feb 1;34(2):71-78. PMC3924851, FIG. 2.

Activation of JAK/STAT and PI3K/AKT/mTOR pathways by type I interferons (IFNs). Type I IFNs bind to type I IFN receptor, which comprises 2 subunits on the cell surface, interferon receptor subunit 1 (IFNAR1) and 2 (IFNAR2). Two kinases associate with the IFN receptor: Janus kinase 1 (JAK1) and tyrosine kinase 2 (TYK2). The binding of type I IFN to its receptor leads to the activation of JAK1 and TYK2, which subsequently mediate phosphorylation of signal transducer and activator of transcription 1 (STAT1) and STAT2, which in turn is necessary for the formation of a complex with IRF9 (ISGF3). This complex translocates to the nucleus, where it binds to IFN-stimulated response elements (ISREs), resulting in the transcription of interferon-stimulated genes (ISGs). Additionally, IFN activates the PI3K/AKT/mTOR pathway. Activation of this pathway is dependent on JAK1/TYK2, which phosphorylate insulin receptor substrate 1 (IRS1) and 2 (IRS2). Phosphorylation of IRS1 and IRS2 leads to the activation of PI3K, which subsequently activates mammalian target of rapamycin complex 1 (mTORC1). MTORC1 activates ribosomal protein S6 kinase (RPS6KB, also known as p70S6 kinase), which then phosphorylates ribosomal protein S6 (RPS6), leading to initiation of mRNA translation. Additionally, mTORC1 also regulates phosphorylation of eukaryotic translation initiation factor 4E binding protein 1 (EIF4EBP1, also known as translation repressor 4EBP1). Phosphorylation of EIF4EBP1 causes inactivation of EIF4EBP1, which then dissociates from eukaryotic translation–initiation factor E (EIF4E), leading to initiation of cap-dependent mRNA translation. Type I IFN also activates rapamycin-insensitive complex (mTORC2), which is required for phosphorylation of RPS6KB, RPS6, and EIF4BP1. Although upstream signals leading to the activation of mTORC2 complex by type I IFN remain unclear, mTORC2 can activate AKT (Ser437), which plays a role in cell survival and has multiple targets, for example, forkhead box transcription factors (FOXO3). Interestingly, FOXO3 is considered a regulator of the transcription of some IFN-stimulated and autophagy genes. Inhibition of mTORC1 leads to the induction of autophagy. Ubiquitin-like conjugation systems composed of a variety of autophagy-related proteins (Atg) are involved in the process of vesicle expansion and completion. Bafilomycin A1 blocks fusion between autophagosomes and lysosomes.

Candidate Homo sapiens genes, from OCR of the figure and alias matching: IFNK, IFNAR1, IFNAR2, TK2, JAK1, IRS1, IRS2, STAT1, ATG12, STAT2, ATG10, ATG7, ATG16L1, ATG3, EIF4E, RPS6, EIF4B, IRF9
